Candidate Homo sapiens genes, from OCR of the figure and alias matching: NFKB1, LTB4R, DYM, DDX4, LTA, ALOX5

Caption: Schematic representation of inflammatory circuits in previously radiated arteries. Previously radiated arterial segments exhibited an increased adventitial inflammatory response that was characterized by macrophage accumulation in the vicinity of an expanded of vasa vasorum. Previous studies have associated radiation with activation of the NF-κB pathway (). The present study identified increased levels of 5-LO in radiated vs. nonradiated arterial segments, and that this enzyme was localized to perivascular adventitial macrophages. The 5-LO enzyme metabolizes arachidonic acid (AA) the LT precursor, LTA4, which is then further metabolized to the chemotactic and proinflammatory LTB4. In radiated arteries, adventitial LTB4 was increased compared with the release from arterial medium. LTB4 transduces proinflammatory effects by means of its high-affinity BLT1 receptor, expressed on macrophages, smooth muscle cells (SMCs), and endothelial cells. Blocking 5-LO/LTB4signaling may represent a possible therapeutic adjunct to prevent late adverse cardiovascular effects of XRT.
Paper: Chronic adventitial inflammation, vasa vasorum expansion, and 5-lipoxygenase up-regulation in irradiated arteries from cancer survivors. Martin Halle, et al. FASEB J. 2016 Nov;30(11):3845-3852. PMC5067258, F4
Pathway figure: Schematic representation of inflammatory circuits in previously radiated arteries
